4-amino-4-deoxy-alpha-L-arabinose undecaprenyl phosphate biosynthesis in Enterobacter sp. (strain 638)

Class: Glycolipid biosynthesis

Sub-pathway: 4-amino-4-deoxy-alpha-L-arabinose undecaprenyl phosphate from UDP-4-deoxy-4-formamido-beta-L-arabinose and undecaprenyl phosphate
Step 1 of 2: Undecaprenyl-phosphate 4-deoxy-4-formamido-L-arabinose transferase, gene arnC (Ent638_2078), UniProt A4WAM4, EC 2.4.2.53
  UDP-4-deoxy-4-formamido-beta-L-arabinose + di-trans,octa-cis-undecaprenyl phosphate = 4-deoxy-4-formamido-alpha-L-arabinopyranosyl di-trans,octa-cis-undecaprenyl phosphate + UDP [RHEA:27722]
  Location: Cell inner membrane; Multi-pass membrane protein
  Evidence for the pathway: by sequence model
Step 2 of 2: Probable 4-deoxy-4-formamido-L-arabinose-phosphoundecaprenol deformylase ArnD, gene arnD (Ent638_2076), UniProt A4WAM2, EC 3.5.1.n3
  4-deoxy-4-formamido-alpha-L-arabinopyranosyl di-trans,octa-cis-undecaprenyl phosphate + H2O = 4-amino-4-deoxy-alpha-L-arabinopyranosyl di-trans,octa-cis-undecaprenyl phosphate + formate [RHEA:27734]
  Evidence for the pathway: by sequence model
